Organism: Homo sapiens
Assembly: Heterodimer

Components:
1. GABBR2 (Gamma-aminobutyric acid type B receptor subunit 2, UniProt O75899), 1 copy
2. GABBR1 (Gamma-aminobutyric acid type B receptor subunit 1, UniProt Q9UBS5), 1 copy

Ligands: nicotine (CHEBI:18723); Gamma-aminobutyric acid (CHEBI:16865); Baclofen (CHEBI:2972)
Disease: Nicotine dependence [EFO:0003768]: Tobacco used to the detriment of a person's health or social functioning. Tobacco dependence is included.
Reactome: R-HSA-420748
PDB structures: 4mqe, 6uo8
EMDB maps: EMD-20822
ChEMBL targets: CHEMBL2111463
Evidence: physical interaction evidence used in manual assertion (ECO:0000353); intact:EBI-16084066

Complex: GABA-B receptor complex
Complex Portal accession: CPX-2955
Also called: metabotropic GABA receptor; G-protein-coupled GABA receptor

G-protein-coupled, metabotropic transmembrane receptor for gamma-aminobutyric acid (GABA), the major inhibitory neurotransmitter in the vertebrate brain. Linked via G-proteins to potassium channels. Ligand binding causes a conformation change that triggers signaling via guanine nucleotide-binding proteins (G proteins) and modulates the activity of down-stream effectors, such as adenylate cyclase. Signaling inhibits adenylate cyclase, stimulates phospholipase A2, activates potassium channels, inactivates voltage-dependent calcium-channels and modulates inositol phospholipid hydrolysis. Calcium is required for high affinity binding to GABA. Plays a critical role in the fine-tuning of inhibitory synaptic transmission. Pre-synaptic GABA receptor inhibits neurotransmitter release by down-regulating high-voltage activated calcium channels, whereas postsynaptic GABA receptor decreases neuronal excitability by activating a prominent inwardly rectifying potassium (Kir) conductance that underlies the late inhibitory postsynaptic potentials. Not only implicated in synaptic inhibition but also in hippocampal long-term potentiation, slow wave sleep, muscle relaxation and antinociception.

Properties: In the apo state and antagonist-bound state the two subunits only bind via their respective LB1 domains keeping the dimer in the open, inactive conformation. Antagonists bind almost exclusively to the LB1 domain of the GABBR1 subunit. In contrast, agonist binding occurs between the LB1 and LB2 domains of the GABBR1 subunit. It induces large conformational changes in the dimer resulting in domain closure of the ligand binding site of GABBR1 and inter-subunit binding via both, the LB1 and LB2 domains of either subunit. GABBR1 residues Trp-182 and His-287 are indispensible for ligand binding while Tyr-367 and Trp-395 are critical for agonist binding only. GABBR2 mediates coupling to G proteins probably via the linker region between the transmembrane domain 3 (TM3) and the transmembrane domain 4 (TM4). Homodimers of either subunit may form, but are inactive.

Gene Ontology: G protein-coupled GABA receptor activity (GO:0004965); G protein-coupled GABA receptor complex (GO:1902712); adenylate cyclase-inhibiting G protein-coupled receptor signaling pathway (GO:0007193); gamma-aminobutyric acid signaling pathway (GO:0007214); potassium channel regulator activity (GO:0015459); calcium channel inhibitor activity (GO:0019855); neurotransmitter receptor activity (GO:0030594); synaptic transmission, GABAergic (GO:0051932)